Reaction: H2O + O2 + S-Sulfanylglutathione <-> 2 H+ + Reduced glutathione + Sulfite (SABIO-RK)

Homo sapiens: sulfur dioxygenase (EC 1.13.11.18).
  S-Sulfanylglutathione + O2 + H2O => H+ + Sulfite + Reduced glutathione; recombinant; pH 7.4, 22 °C; concentration(unknown compound) 0.00067 to 0.002 mg/ml, kcat 47 s^-1, Km(S-Sulfanylglutathione) 0.00034 ± 3e-05 M, concentration(S-Sulfanylglutathione) 0.0007 M, concentration(Fe2+) 0.82 mol/mol, Vmax 0.001883 ± 6.667e-05 mol s^-1 g^-1, kcat/Km(S-Sulfanylglutathione) 1.4e+05 M^-1 s^-1, concentration(Reduced glutathione) 0.0007 M
  H2O + O2 + S-Sulfanylglutathione => H+ + Reduced glutathione + Sulfite; recombinant; pH 7.4, 22 °C; Km(S-Sulfanylglutathione) 0.00025 ± 3e-05 M, concentration(Reduced glutathione) 0.005 M, kcat 104 s^-1, concentration(S-Sulfanylglutathione) 0.0007 M, concentration(unknown compound) 0.00067 to 0.002 mg/ml, kcat/Km(S-Sulfanylglutathione) 4.16e+05 M^-1 s^-1, concentration(Fe2+) 0.82 mol/mol, Vmax 0.004183 ± 0.0001833 mol s^-1 g^-1